Phospholipid metabolism in Escherichia coli (strain SE11)

Class: Lipid metabolism

Member: Glycerol-3-phosphate acyltransferase, gene plsY (ECSE_3339), UniProt B6I430, EC 2.3.1.15, 2.3.1.n5
  sn-glycerol 3-phosphate + an acyl-CoA = a 1-acyl-sn-glycero-3-phosphate + CoA [RHEA:15325]
  a fatty acyl-[ACP] + sn-glycerol 3-phosphate = a 1-acyl-sn-glycero-3-phosphate + holo-[ACP] [RHEA:42300]
  Location: Cell inner membrane; Multi-pass membrane protein
  Evidence for the pathway: by sequence model
